Reaction: NADH + H(+) + D-galactono-1,5-lactone = D-galactose + NAD(+)
Mass and charge balanced.

The same reaction in each source database:
- KEGG: D-Galactose + NAD+ <=> D-Galactono-1,5-lactone + NADH + H+
- Rhea: D-galactose + NAD(+) = D-galactono-1,5-lactone + NADH + H(+)
- SABIO-RK: NAD+ + D-Galactose = NADH + H+ + D-Galactono-1,5-lactone
- ModelSEED: NAD + Galactose = NADH + H+ + D-Galactono-1,5-lactone

Names: D-galactose:NAD+ 1-oxidoreductase; D-Galactose:NAD+ 1-oxidoreductase; R08544; aldose 1-dehydrogenase (NAD(+)); aldose 1-dehydrogenase [NAD(P)(+)]; glucose 1-dehydrogenase [NAD(P)(+)]; D-galactose 1-dehydrogenase
EC numbers: 1.1.1.121 (aldose 1-dehydrogenase (NAD(+))); 1.1.1.359 (aldose 1-dehydrogenase [NAD(P)(+)]); 1.1.1.47 (glucose 1-dehydrogenase [NAD(P)(+)]); 1.1.1.48 (D-galactose 1-dehydrogenase)
Source identifiers: KEGG R08544, Rhea 42392, SABIO-RK 7820, ModelSEED rxn12185
MetaNetX MNXR192242
